Compound: 3-Hydroxy-2-naphthoate
KEGG compound C16212

[Properties]
- Formula: C11H8O3
- Exact mass: 188.0473
- Mol weight: 188.18

[Reactions]
- 3-Hydroxy-2-naphthoate + Oxygen <=> 3-[6-(Carboxymethylene)cyclohexa-2,4-dien-1-ylidene]-2-oxopropanate (R07691, EC 1.13.11.-)
- 4-(3-Hydroxy-2-naphthyl)-2-oxobut-3-enoic acid + 2 H2O <=> 3-Hydroxy-2-naphthoate + Pyruvate (R07692)
- 3-Hydroxy-2-naphthoate <=> 2,3-Dihydroxynaphthalene (R07696)

[Pathways]
- Polycyclic aromatic hydrocarbon degradation (map00624)
- Microbial metabolism in diverse environments (map01120)

[Cross-references]
- CAS: 92-70-6
- PubChem: 47205520
- ChEBI: 80383
- PDB-CCD: BZJ[PDBj]
- J-GLOBAL: J4.659K
